CCH1 (SGD:S000003449)
GO-CAM causal activity model. Organism: Saccharomyces cerevisiae S288C.

Annotated activities:
- CCH1 has calcium channel activity [direct assay: PMID 10958666]
- CCH1 acts in calcium ion transport [mutant phenotype: PMID 9343395]
- CCH1 has voltage-gated calcium channel activity [sequence similarity: PMID 9343395]
Other statements:
- CCH1 (located in plasma membrane) [direct assay: PMID 10958666]